Cadmium Chloride
Chironomus riparius, Comparative Toxicogenomics Database, MeSH D019256

Cadmium Chloride results in decreased expression of protein:
- ACT57B, ACTB, LAMC, MHC, TM2 (PMID 16372273)

Cadmium Chloride results in increased expression of protein:
- AZIN2, HSP70 (PMID 16372273)

Cadmium Chloride affects the expression of mRNA:
- SOD1, SOD2 (PMID 22710426)

Cadmium Chloride results in increased expression of mRNA:
- ECR (PMID 20089296)

Cadmium Chloride results in increased activity of protein:
- TYR (PMID 16372273)
